cladinose
Rattus norvegicus, Comparative Toxicogenomics Database, MeSH C013889

Effects on cell and tissue processes:
- [Copper Sulfate affects regulation of metabolic process] which results in increased abundance of cladinose, in Feces (PMID 32027963)
